Regulog: MerR - Oceanospirillales/Alteromonadales
Species: Oceanospirillales/Alteromonadales
Database: RegPrecise 3
Biological process: Mercury resistance
Effector: Mercury ion, (Hg2+)
Regulator family: MerR
Regulator type: Transcription factor
Regulation mode: activator
Genomes: Marinobacter aqueolei (12 genes); Marinobacter sp. ELB17 (10 genes)
Most common sites: ATTCCGTAGCTGACTACGGGAG, ACTCCGTAGCTGACTACGGAAG, ACTCCGTACTTGACTACGGAAG

Regulated gene orthologs, most conserved first:
- merT (Mercury uptake inner membane protein): 2 of 2 genomes (Maqu_1394, MELB17_00680)
- merP (Periplasmic mercury(+2) binding protein): 2 of 2 genomes (Maqu_1393, MELB17_23165)
- merA (Mercuric ion reductase (EC 1.16.1.1)): 2 of 2 genomes (Maqu_1392, MELB17_23155)
- merF (Putative mercury resistance protein): 2 of 2 genomes (Maqu_0241, MELB17_23160)
- merB (Organomercurial lyase (EC 4.99.1.2)): 2 of 2 genomes (Maqu_0243, MELB17_00660)
- merP2 (Periplasmic mercury(+2) binding protein): 1 of 2 genomes (MELB17_23150)
- merD (Mercuric resistance operon coregulator): 1 of 2 genomes (MELB17_00655)
